Pathway: L-threonine degradation via oxydo-reductase pathway
Organism: Francisella tularensis subsp. holarctica (strain FTNF002-00 / FTA)

Class: Amino-acid degradation

Sub-pathway: glycine from L-threonine
Step 1 of 2: L-threonine 3-dehydrogenase, gene tdh (FTA_1607), UniProt A7NDM9, EC 1.1.1.103
  L-threonine + NAD(+) = (2S)-2-amino-3-oxobutanoate + NADH + H(+) [RHEA:13161]
  Cofactors: Zn(2+)
  Location: Cytoplasm
  Function: Catalyzes the NAD(+)-dependent oxidation of L-threonine to 2-amino-3-ketobutyrate.
  Evidence for the pathway: by sequence model
